SRP1 (SGD:S000005133)
Organism: Saccharomyces cerevisiae S288C
Type: Gene Ontology causal activity model

Annotated activities:
- SRP1 acts in NLS-bearing protein import into nucleus (input PCT1) [mutant phenotype: PMID 19141610]
- SRP1 acts in protein targeting to membrane [mutant phenotype: PMID 16929305]
- SRP1 acts in proteasome localization [mutant phenotype: PMID 25274630]
- SRP1 has nuclear import signal receptor activity [direct assay: PMID 7622450]
- SRP1 has protein-containing complex binding; input nuclear exosome (RNase complex) [direct assay: PMID 19046973]
Other statements:
- SRP1 (located in cytoplasm) [direct assay: PMID 10725229]
- SRP1 (located in nucleus) [direct assay: PMID 10725229]
- SRP1 (part of NLS-dependent protein nuclear import complex) [direct assay: PMID 19141610]